A drug

## Properties
  Formula: C24H28N4O6
  Exact mass: 468.2009
  Mol weight: 468.50

## Efficacy
  Antithrombotic, Platelet aggregation inhibitor, Glycoprotein IIb/IIIa receptor antagonist

## Targets
  ITGA2B/ITGB3

## Pathways of the targets
  Platelet activation (hsa04611)
  Hematopoietic cell lineage (hsa04640)

## Class
  Blood modifier agent
  DG01811  Fibrinogen receptor antagonist

The drug described above: Lamifiban (USAN/INN)
KEGG drug D04659

## Classification
  Drug groups > Blood modifier agent > DG01811  Fibrinogen receptor antagonist > DG01420  Lamifiban
  Target-based classification of drugs > Cell surface molecules and ligands > Cell adhesion molecules: other families > Integrins > ITGA2B/ITGB3

## Comment
  Chemical structure group: DG01420

## Cross-references
  CAS: 144412-49-7
  PubChem: 47206502
  ChEBI: 177737
  LigandBox: D04659
  J-GLOBAL: J525.653D
